Equation: GDP-alpha-D-mannose + 2 NAD(+) + H2O = GDP-alpha-D-mannuronate + 2 NADH + 3 H(+)
Left side:
- GDP-alpha-D-mannose [GDP-α-D-mannose(2−)]: CHEBI:57527; formula C16H23N5O16P2, charge -2; SMILES Nc1nc2c(ncn2[C@@H]2O[C@H](COP(=O)([O-])OP(=O)([O-])O[C@H]3O[C@H](CO)[C@@H](O)[C@H](O)[C@@H]3O)[C@@H](O)[C@H]2O)c(=O)[nH]1
- H2O [water]: CHEBI:15377; formula H2O, charge 0; SMILES O
- 2 x NAD(+) [NAD(1−)]: CHEBI:57540; formula C21H26N7O14P2, charge -1; SMILES NC(=O)c1ccc[n+]([C@@H]2O[C@H](COP(=O)([O-])OP(=O)([O-])OC[C@H]3O[C@@H](n4cnc5c(N)ncnc54)[C@H](O)[C@@H]3O)[C@@H](O)[C@H]2O)c1
Right side:
- GDP-alpha-D-mannuronate [GDP-α-D-mannuronate]: CHEBI:84886; formula C16H20N5O17P2, charge -3; SMILES Nc1nc2c(ncn2[C@@H]2O[C@H](COP(=O)([O-])OP(=O)([O-])O[C@H]3O[C@H](C(=O)[O-])[C@@H](O)[C@H](O)[C@@H]3O)[C@@H](O)[C@H]2O)c(=O)[nH]1
- 2 x NADH [NADH(2−)]: CHEBI:57945; formula C21H27N7O14P2, charge -2; SMILES NC(=O)C1=CN([C@@H]2O[C@H](COP(=O)([O-])OP(=O)([O-])OC[C@H]3O[C@@H](n4cnc5c(N)ncnc54)[C@H](O)[C@@H]3O)[C@@H](O)[C@H]2O)C=CC1
- 3 x H(+) [hydron]: CHEBI:15378; formula H, charge 1; SMILES [H+]
Reaction SMILES (left to right): NC1=NC2=C(N=CN2[C@@H]2O[C@H](COP(=O)([O-])OP(=O)([O-])O[C@H]3O[C@H](CO)[C@@H](O)[C@H](O)[C@@H]3O)[C@@H](O)[C@H]2O)C(=O)N1.NC(=O)C1=CC=C[N+]([C@@H]2O[C@H](COP(=O)([O-])OP(=O)([O-])OC[C@H]3O[C@@H](N4C=NC5=C4N=CN=C5N)[C@H](O)[C@@H]3O)[C@@H](O)[C@H]2O)=C1.NC(=O)C1=CC=C[N+]([C@@H]2O[C@H](COP(=O)([O-])OP(=O)([O-])OC[C@H]3O[C@@H](N4C=NC5=C4N=CN=C5N)[C@H](O)[C@@H]3O)[C@@H](O)[C@H]2O)=C1.[H]O[H]>>NC1=NC2=C(/N=C\N2[C@@H]2O[C@H](COP(=O)([O-])OP(=O)([O-])O[C@H]3O[C@H](C(=O)[O-])[C@@H](O)[C@H](O)[C@@H]3O)[C@@H](O)[C@H]2O)C(=O)N1.NC(=O)C1=CN([C@@H]2O[C@H](COP(=O)([O-])OP(=O)([O-])OC[C@H]3O[C@@H](N4C=NC5=C4N=CN=C5N)[C@H](O)[C@@H]3O)[C@@H](O)[C@H]2O)C=CC1.NC(=O)C1=CN([C@@H]2O[C@H](COP(=O)([O-])OP(=O)([O-])OC[C@H]3O[C@@H](N4C=NC5=C4N=CN=C5N)[C@H](O)[C@@H]3O)[C@@H](O)[C@H]2O)C=CC1.[H+].[H+].[H+]
Status: approved, chemically balanced.

Enzymes curated in Swiss-Prot (6 proteins, 6 organisms):
- Pseudomonas aeruginosa (strain ATCC 15692 / DSM 22644 / CIP 104116 / JCM 14847 / LMG 12228 / 1C / PRS 101 / PAO1): algD (P11759; physiological direction left-to-right; experimental; PMID:12135385, PMID:1370473, PMID:2470755)
- Azotobacter vinelandii: algD (P51585)
- Pseudomonas putida (strain ATCC 47054 / DSM 6125 / CFBP 8728 / NCIMB 11950 / KT2440): algD (Q88NC4)
- Pseudomonas savastanoi pv. phaseolicola (Pseudomonas syringae pv. phaseolicola): algD (O07299)
- Pseudomonas syringae pv. syringae: algD (P59793)
- Pseudomonas syringae pv. tomato (strain ATCC BAA-871 / DC3000): algD (Q887P8)

Literature: PMID:12705829, PMID:2470755

Enzyme classification: EC 1.1.1.132, GDP-mannose 6-dehydrogenase
Gene Ontology function: GO:0047919 GDP-mannose 6-dehydrogenase activity
Cross-references: MetaCyc GDP-MANNOSE-6-DEHYDROGENASE-RXN; KEGG R00880
Rhea entry RHEA:21728.
